OptFlux repository model iCyc792: ketogluconate metabolism
Organism: an organism that the file does not name
2 reactions and 1 gene.
The model file names no subsystems; reactions are grouped by the subsystem or pathway that their identifiers have in BiGG, VMH, KEGG or MetaCyc, so a group may be only a fragment of its pathway.

1. 2-dehydro-D-gluconate:NADP+ 2-oxidoreductase (rxn04056), EC 1.1.1.274
   NADP + 2-Dehydro-D-gluconate ⇌ H+ + NADPH + 2,5-diketo-D-gluconate  (cytosol)
   Genes: PCC7424_4115

2. 2-dehydro-L-idonate:NADP+ 5-oxidoreductase (rxn14063), EC 1.1.1.274
   NADP + L-Sorbosonate ⇌ H+ + NADPH + 2,5-diketo-D-gluconate  (cytosol)
   Genes: PCC7424_4115